MNXR107938: estradiol-17beta,hydrogen-donor:oxygen oxidoreductase (6beta-hydroxylating)

Reaction: Reduced acceptor + 17beta-estradiol + O2 = 6beta-hydroxyestradiol-17beta + Acceptor + H2O
Not balanced or not checked.
Compounds:
- Reduced acceptor (MNXM1102419; keggC:C00030)
- 17beta-estradiol (MNXM733896; chebi:16469), C18H24O2, charge 0, SMILES C[C@]12CC[C@@H]3C4=CC=C(O)C=C4CC[C@H]3[C@@H]1CC[C@@H]2O
- O2 (MNXM735438; chebi:15379), O2, charge 0, SMILES O=O
- 6beta-hydroxyestradiol-17beta (MNXM3881; chebi:16784), C18H24O3, charge 0, SMILES C[C@]12CC[C@@H]3C4=CC=C(O)C=C4[C@H](O)C[C@H]3[C@@H]1CC[C@@H]2O
- Acceptor (MNXM8975; keggC:C00028)
- H2O (WATER; mnx:WATER), H2O, charge 0, SMILES [H]O[H]
EC numbers: 1.14.99.11 (estradiol 6beta-monooxygenase)

The same reaction in each source database:
- KEGG R03086 (estradiol-17beta,hydrogen-donor:oxygen oxidoreductase (6beta-hydroxylating)): Estradiol-17beta + Reduced acceptor + Oxygen <=> 6beta-Hydroxy-17beta-estradiol + Acceptor + H2O
